Transport systems of one family in the Transporter Classification Database (Putative transport proteins).

Inner membrane protein, YhaI (118aas; 3 TMSs)
  Example: YhaI of E. coli (P64592) [Bacteria]
  Protein: yhaI (P64592) - Inner membrane protein YhaI - Escherichia coli (strain K12) - 3 TMS - Cell inner membrane / Multi-pass membrane protein
  PMIDs: 9278503, 16738553, 15919996

YhaH (121aas; 3 TMSs)
  Example: YhaH of E. coli (P64591) [Bacteria]
  Protein: yhaH (P64591) - Inner membrane protein YhaH - Escherichia coli O157:H7 - 3 TMS - Cell inner membrane / Multi-pass membrane protein
  PMIDs: 11206551, 11258796

Putative aminopeptidase C (128aas; 3 TMSs)
  Example: Aminopeptidase C of Aggregatibacter actinomycetemcomitans (H0KI06) [Bacteria]
  Protein: H0KI06 - Aminopeptidase C - Aggregatibacter actinomycetemcomitans RhAA1 - 3 TMS
  PMIDs: 22328766

Hypothetical protein (130aas; 3 TMSs)
  Example: HP of Streptococcus salivarius (G2GUD4) [Bacteria]
  Protein: G2GUD4 - Putative uncharacterized protein - Streptococcus salivarius M18 - 3 TMS

YhaH homologue of 191 aas and 3 C-terminal TMSs.
  Example: YhaH of Tistrella mobilis
  Protein: I3TME4 - Inner membrane protein yhaH - Tistrella mobilis (strain KA081020-065) - 3 TMS

Uncharacterized protein of 142 aas and 3 TMSs.
  Example: UP of Xylanimonas cellulosilytica
  Protein: D1BTK6 - Uncharacterized protein - Xylanimonas cellulosilytica (strain DSM 15894 / CECT 5975 / LMG 20990 / XIL07) - 3 TMS

Uncharacterized protein of 9 TMSs with TMSs 1 - 3 showing seqence similarity with other members of the family, but the last 6 TMSs of unknown origin.
  Example: UP of Phocaeicola abscessus
  Protein: G8UJK3 - Putative membrane protein - Tannerella forsythia (strain ATCC 43037 / JCM 10827 / FDC 338) - 9 TMS

Uncharacterized protein of 191 aas and 3 TMSs
  Example: UP of Klebsiella oxytoca
  Protein: H3MNZ0 - Uncharacterized protein - Klebsiella oxytoca 10-5246 - 3 TMS

Uncharacterized protein of 328 aas and 8 TMSs in a 4 + 4 TMS arrangement.
  Example: UP of Lactobacillus rhamnosus
  Protein: C7T8Y9 - Uncharacterized protein - Lactobacillus rhamnosus (strain ATCC 53103 / GG) - 8 TMS

Uncharacterized protein of 231 aas and 3 TMSs
  Example: UP of Candidatus Saccharibacteria bacterium
  Protein: AKM80210 - AKM80210.1 spoU protein - Candidatus Saccharibacteria bacterium GW2011_GWC2_44_17 - 3 TMS

Uncharacterized protein of 135 aas and 4 TMSs.
  Example: UP of Asticcacaulis biprosthecum
  Protein: F4QRL0 - Putative uncharacterized protein - Asticcacaulis biprosthecum C19 - 4 TMS

Uncharacterized protein of 147 aas and 4 TMSs
  Example: UP of E. coli [Proteobacteria]
  Protein: B7MI53 - Uncharacterized protein - Escherichia coli O45:K1 (strain S88 / ExPEC) - 4 TMS

Uncharacterized protein of 150 aas and 4 TMSs
  Example: UP of Asticcacaulis benevestitus
  Protein: V4PBP8 - Uncharacterized protein - Asticcacaulis benevestitus DSM 16100 = ATCC BAA-896 - 4 TMS

Name of this entry: The DUF805 or PF05656 (DUF805) Family (TC 9.B.124).